Organism: Mus musculus
Source: MouseCyc (gene list; steps from MetaCyc)

Reactions in order:
1. 2 siderophore-bound Fe(III) + NADH => 2 siderophore-bound Fe(II) + NAD+ + H+ (EC 1.16.1.7)
2. a siderophore-bound Fe(II) + H+ => a siderophore + Fe2+ (spontaneous)
3. 2 Fe2+ [out] => 2 Fe2+ [in] (location: extracellular space to cytosol)

Genes (1): Frrs1

The pathway described above is: Fe(III)-reduction and Fe(II) transport

Identifier: PWY-5934
Synonyms: Fe(III)-reduction; Fe(II) transport; Fe(III)-chelation and Fe(II) transport
Pathway class: Iron Metabolism
Expected taxonomic range: Magnoliopsida
